Organism: Bacillus pumilus (strain SAFR-032)

Sub-pathway: riboflavin from 2-hydroxy-3-oxobutyl phosphate and 5-amino-6-(D-ribitylamino)uracil
Step 1 of 2: 6,7-dimethyl-8-ribityllumazine synthase, gene ribH (BPUM_2059), UniProt A8FER2, EC 2.5.1.78
  (2S)-2-hydroxy-3-oxobutyl phosphate + 5-amino-6-(D-ribitylamino)uracil = 6,7-dimethyl-8-(1-D-ribityl)lumazine + phosphate + 2 H2O + H(+) [RHEA:26152]
  Function: Catalyzes the formation of 6,7-dimethyl-8-ribityllumazine by condensation of 5-amino-6-(D-ribitylamino)uracil with 3,4-dihydroxy-2-butanone 4-phosphate. This is the penultimate step in the biosynthesis of riboflavin.
  Evidence for the pathway: by sequence model

Pathway: riboflavin biosynthesis (cofactor biosynthesis) in Bacillus pumilus (strain SAFR-032).
